Organism: Homo sapiens
Source: CORUM
Cell line: HEK-293T cells
Purification: bioluminescence resonance energy transfer
Reference: PMID 23469143

Subunits (2):
- CMKLR1 (chemerin chemokine-like receptor 1): Chemerin-like receptor 1
- CXCR4 (C-X-C motif chemokine receptor 4): C-X-C chemokine receptor type 4

Complex: CMKLR1-CXCR4 complex
Functions: G protein-coupled receptor signaling pathway; chemokine-mediated signaling pathway
